Regulator: MSL acetyltransferase
Type: complex
Organism: Homo sapiens
Identifier: SIGNOR-C344
Members: MSL1, MSL3, KAT8, MSL2

Targets:
1. MSL acetyltransferase (complex) down-regulates the activity of H4C1 by acetylation at Lys17. PMID 16227571
2. MSL acetyltransferase (complex) down-regulates the activity of H2BC1 by monoubiquitination at Lys36. PMID 21726816
3. MSL acetyltransferase (complex) down-regulates the activity of H2BC11 by monoubiquitination at Lys35. PMID 21726816
4. MSL acetyltransferase (complex) down-regulates the activity of H2BC12 by monoubiquitination at Lys35. PMID 21726816
5. MSL acetyltransferase (complex) down-regulates the activity of H2BC13 by monoubiquitination at Lys35. PMID 21726816
6. MSL acetyltransferase (complex) down-regulates the activity of H2BC14 by monoubiquitination at Lys35. PMID 21726816
7. MSL acetyltransferase (complex) down-regulates the activity of H2BC15 by monoubiquitination at Lys35. PMID 21726816
8. MSL acetyltransferase (complex) down-regulates the activity of H2BC17 by monoubiquitination at Lys35. PMID 21726816
9. MSL acetyltransferase (complex) down-regulates the activity of H2BC18 by monoubiquitination at Lys35. PMID 21726816
10. MSL acetyltransferase (complex) down-regulates the activity of H2BC20P by monoubiquitination at Lys35. PMID 21726816
11. MSL acetyltransferase (complex) down-regulates the activity of H2BC3 by monoubiquitination at Lys35. PMID 21726816
12. MSL acetyltransferase (complex) down-regulates the activity of H2BC4 by monoubiquitination at Lys35. PMID 21726816
13. MSL acetyltransferase (complex) down-regulates the activity of H2BC5 by monoubiquitination at Lys35. PMID 21726816
14. MSL acetyltransferase (complex) down-regulates the activity of H2BC9 by monoubiquitination at Lys35. PMID 21726816
15. MSL acetyltransferase (complex) down-regulates the activity of H2BS1 by monoubiquitination at Lys35. PMID 21726816
16. MSL acetyltransferase (complex) down-regulates the activity of H2BU1 by monoubiquitination at Lys35. PMID 21726816
17. MSL acetyltransferase (complex) down-regulates the activity of H2BW1 by monoubiquitination. PMID 21726816
18. MSL acetyltransferase (complex) down-regulates the activity of H2BW2 by monoubiquitination at Lys35. PMID 21726816
19. MSL acetyltransferase (complex) down-regulates the activity of Histone H2B (protein family) by monoubiquitination. PMID 21726816